Type: peptide

Targets:
- CD36 molecule (CD36 blood group) [CD36] (binding; human)
- CD47 [CD47] (binding; human; PMID 8550562)
- SIRPA (CD172a) [SIRPA] (binding; human)

Ligand: thrombospondin 1